THEM4
Organism: Homo sapiens
Identifier: Q5T1C6
Protein name: Acyl-coenzyme A thioesterase THEM4

Regulation collected from pathway and interaction resources:
1. AKT1 (RAC-alpha serine/threonine-protein kinase) acts on THEM4 [HINT, HPRD, InnateDB, IntAct, PhosphoPoint; PMID 11598301, 19541650, 22309289, 24670654]

Intercellular roles and location: intracellular, plasma membrane